Relations of Homo sapiens HAGH in Recon X, through Pathway Commons
Pathway Commons derived these pairs by rule from the database's reactions. Any PMIDs belong to those reactions, and may not test the pair.

HAGH catalyses a step that follows the step catalysed by ADH1A [PMID 8550579, 15117945]; ADH1B [PMID 8550579, 15117945]; ADH1C [PMID 8550579, 15117945]; ADH4 [PMID 8550579, 15117945]; ADH5 [PMID 8550579, 15117945]; ADH6 [PMID 8550579, 15117945]; ADH7 [PMID 8550579, 15117945]; GLO1 [PMID 7684374, 8449929, 8550579, 9705294, 10508780, 15117945].
HAGH catalyses a step that precedes the step catalysed by ADH1A [PMID 4436331, 8460164, 8550579, 15117945]; ADH1B [PMID 4436331, 8460164, 8550579, 15117945]; ADH1C [PMID 4436331, 8460164, 8550579, 15117945]; ADH4 [PMID 4436331, 8460164, 8550579, 15117945]; ADH5 [PMID 4436331, 8460164, 8550579, 15117945]; ADH6 [PMID 4436331, 8460164, 8550579, 15117945]; ADH7 [PMID 4436331, 8460164, 8550579, 15117945]; ENTPD1 [PMID 31912, 237878, 4380255, 8550579, 8981046, 9621574 and 3 more]; ENTPD2 [PMID 31912, 237878, 4380255, 8550579, 8981046, 9621574 and 3 more]; ENTPD3 [PMID 31912, 237878, 4380255, 8550579, 8981046, 9621574 and 3 more]; ENTPD8 [PMID 31912, 237878, 4380255, 8550579, 8981046, 9621574 and 3 more]; ESD [PMID 4436331, 8460164, 8550579, 15117945]; GGT1 [PMID 8550579, 15117945, 15469854]; GPX2 [PMID 8428933, 8550579, 15117945, 15802613, 17015272, 17015273]; GPX4 [PMID 7476373, 8550579, 12427732, 15117945, 15802613, 17015272 and 2 more]; GSR [PMID 31912, 237878, 4380255, 8550579, 8981046, 9621574 and 3 more]; GSTK1 [PMID 8244977, 8550579, 9380738, 9705753, 9755286, 10409626 and 2 more]; GSTZ1 [PMID 8244977, 8550579, 9380738, 9705753, 9755286, 10409626 and 3 more]; LDHD [PMID 8550579, 11955284, 12127981, 15117945]; MECR [PMID 8550579, 9639574, 15117945, 15845418, 16600197]; MGST1 [PMID 8244977, 8550579, 9380738, 9705753, 9755286, 10409626 and 2 more]; NME1 [PMID 1968061, 3511062, 8550579, 15117945]; NME1-NME2 [PMID 1968061, 3511062, 8550579, 15117945]; NME2 [PMID 1968061, 3511062, 8550579, 15117945]; NME3 [PMID 1968061, 3511062, 8550579, 15117945].
HAGH catalyses a step that precedes the step catalysed by NME4 [PMID 1968061, 3511062, 8550579, 15117945]; NME5 [PMID 1968061, 3511062, 8550579, 15117945]; NME6 [PMID 1968061, 3511062, 8550579, 15117945]; NME7 [PMID 1968061, 3511062, 8550579, 15117945]; PECR [PMID 8550579, 9639574, 15117945, 15845418, 16600197]; PKLR [PMID 1968061, 3511062, 8550579, 15117945]; PKM [PMID 1968061, 3511062, 8550579, 15117945]; PRDX3 [PMID 8550579, 12427732, 15117945]; SLC16A3 [PMID 7835905, 8476015, 8550579, 9425115, 9508842, 9649795 and 7 more]; SLC16A7 [PMID 7835905, 8476015, 8550579, 9425115, 9508842, 9649795 and 7 more]; SLC16A8 [PMID 7835905, 8476015, 8550579, 9425115, 9508842, 9649795 and 7 more]; SLC7A9 [PMID 8550579, 11076394, 11076396, 14579113, 15117945].
HAGH controls consumption of (R)-S-lactoylglutathionate(1-) [PMID 8550579, 10508780, 15117945].
HAGH controls production of (R)-lactate [PMID 8550579, 10508780, 15117945]; glutathionate(1-) [PMID 8550579, 15117945].